Biodegradation of Biodegradable Polymers in Mesophilic Aerobic Environments
Biodegradation of Biodegradable Polymers in Mesophilic Aerobic Environments. Anibal Bher, et al. Int J Mol Sci. 2022 Oct;23(20):12165. PMC9603655, F15

Pathway for enzymatic degradation, bioassimilation and mineralization of the natural polymer cellulose and starch. Cellulose and starch are enzymatically hydrolyzed by extracellular enzymes, cellulases and α/β amylases, respectively, to glucose. The soluble product glucose is converted to pyruvic acid via glycolysis. Pyruvate dehydrogenase catalyzes the conversion of pyruvic acid to acetyl-CoA, which is later metabolized through the tricarboxylic acid (TCA) cycle to produce energy and release CO2 and water.
